LAMA2
Organism: Homo sapiens
Protein name: Laminin subunit alpha-2

Receptors in cell-cell communication lists:
- RPSA (Small ribosomal subunit protein uS2): listed by Baccin 2019 (via LIANA), CellTalkDB, Cellinker (via LIANA), ConnectomeDB2025, EMBRACE (via LIANA), LIANA consensus, LRdb, NicheNet v1, NicheNet v2, OmniPath ligrecextra, Ramilowski 2015, Raredon 2019, connectomeDB2020, iTALK; secreted ligand; literature supported; stimulation; Laminins; PMID 2970671, 11054877
- ITGB1 (Integrin beta-1): listed by CellTalkDB, ConnectomeDB2025, EMBRACE (via LIANA), LRdb, NicheNet v1, NicheNet v2, OmniPath ligrecextra, Ramilowski 2015, Raredon 2019, connectomeDB2020, iTALK; secreted ligand; literature supported; stimulation; Laminins; PMID 11278916, 16413178
- ITGA7 (Integrin alpha-7): listed by CellTalkDB, ConnectomeDB2025, EMBRACE (via LIANA), LRdb, NicheNet v1, NicheNet v2, OmniPath ligrecextra, Ramilowski 2015, connectomeDB2020, iTALK; secreted ligand; literature supported; stimulation; PMID 11278916, 16413178
- ITGB4 (Integrin beta-4): listed by CellTalkDB, ConnectomeDB2025, EMBRACE (via LIANA), LRdb, NicheNet v1, NicheNet v2, OmniPath ligrecextra, Ramilowski 2015, iTALK; inferred from the human pair; putative; predicted; stimulation; PMID 32196115, 7721947
- DAG1 (Dystroglycan 1): listed by CellChatDB (via LIANA), CellChatDB v2, ConnectomeDB2025, LIANA consensus, NicheNet v1, NicheNet v2, OmniPath ligrecextra, connectomeDB2020; LAMININ signalling; ecm-receptor; KEGG: hsa04512; secreted ligand; inferred from the human pair; predicted; stimulation; PMID 30530204, 16709410, 27526028, 7925941
- ITGA1 (Integrin alpha-1): listed by CellTalkDB, EMBRACE (via LIANA), LIANA consensus, LRdb, NicheNet v2, OmniPath ligrecextra, Ramilowski 2015, iTALK; putative; stimulation; PMID 32196115
- ITGA2 (Integrin alpha-2): listed by CellTalkDB, ConnectomeDB2025, EMBRACE (via LIANA), LRdb, NicheNet v2, OmniPath ligrecextra, Ramilowski 2015, iTALK; putative; stimulation; PMID 32196115, 9361014
- ITGA6 (Integrin alpha-6): listed by CellTalkDB, EMBRACE (via LIANA), LRdb, NicheNet v1, NicheNet v2, OmniPath ligrecextra, Ramilowski 2015, iTALK; putative; predicted; stimulation; PMID 32196115, 7721947
- ITGA3 (Integrin alpha-3): listed by CellTalkDB, EMBRACE (via LIANA), LRdb, NicheNet v2, OmniPath ligrecextra, Ramilowski 2015, iTALK; putative; stimulation; PMID 32196115
- ADGRG6 (Adhesion G protein-coupled receptor G6): listed by CellChatDB v2, CellPhoneDB v5, ConnectomeDB2025, ICELLNET v2, OmniPath ligrecextra; ADGRG signalling; cell-cell contact; ligand-receptor; ECM interaction: Adhesion GPCR; inferred from the human pair; PMID 31462748, 28968187, 25695270
- ITGA7+ITGB1: listed by CellChatDB (via LIANA), CellChatDB v2, Cellinker (via LIANA), LIANA consensus, OmniPath ligrecextra; LAMININ signalling; ecm-receptor; KEGG: hsa04512; PMID 11278916
- ITGA9+ITGB1: listed by CellChatDB (via LIANA), CellChatDB v2, Cellinker (via LIANA), LIANA consensus, OmniPath ligrecextra; LAMININ signalling; ecm-receptor; KEGG: hsa04512; PMID 11278916
- CD44 (CD44 antigen): listed by CellChatDB (via LIANA), CellChatDB v2, LIANA consensus, OmniPath ligrecextra; LAMININ signalling; ecm-receptor; KEGG: hsa04512; stimulation
- ITGA2+ITGB1: listed by CellChatDB (via LIANA), CellChatDB v2, LIANA consensus, OmniPath ligrecextra; LAMININ signalling; ecm-receptor; KEGG: hsa04512
- ITGA3+ITGB1: listed by CellChatDB (via LIANA), CellChatDB v2, LIANA consensus, OmniPath ligrecextra; LAMININ signalling; ecm-receptor; KEGG: hsa04512
- ITGA6+ITGB1: listed by CellChatDB (via LIANA), CellChatDB v2, LIANA consensus, OmniPath ligrecextra; LAMININ signalling; ecm-receptor; KEGG: hsa04512
- ITGA6+ITGB4: listed by CellChatDB (via LIANA), CellChatDB v2, LIANA consensus, OmniPath ligrecextra; LAMININ signalling; ecm-receptor; KEGG: hsa04512
- ITGAV+ITGB8: listed by CellChatDB (via LIANA), CellChatDB v2, LIANA consensus, OmniPath ligrecextra; LAMININ signalling; ecm-receptor; KEGG: hsa04512
- SV2A (Synaptic vesicle glycoprotein 2A): listed by CellChatDB (via LIANA), CellChatDB v2, OmniPath ligrecextra; LAMININ signalling; ecm-receptor; KEGG: hsa04512; stimulation
- SV2B (Synaptic vesicle glycoprotein 2B): listed by CellChatDB (via LIANA), CellChatDB v2, OmniPath ligrecextra; LAMININ signalling; ecm-receptor; KEGG: hsa04512; stimulation
- SV2C (Synaptic vesicle glycoprotein 2C): listed by CellChatDB (via LIANA), CellChatDB v2, OmniPath ligrecextra; LAMININ signalling; ecm-receptor; KEGG: hsa04512; stimulation
- ITGA1+ITGB1: listed by CellChatDB (via LIANA), CellChatDB v2; LAMININ signalling; ecm-receptor; KEGG: hsa04512
- A0A0C4DG17: listed by OmniPath ligrecextra; PMID 2970671, 11054877
- ITGA9 (Integrin alpha-9): listed by NicheNet v2
- RPSAP58: listed by NicheNet v2